USP32P2 (Homo sapiens): relations recorded in Comparative Toxicogenomics Database
Gene-to-gene relations here were derived automatically, often by joining two papers through a shared chemical. They need not mean that one gene acts on the other.

USP32P2 has its expression controlled by NOG [PMID 27188386].
USP32P2 is affected by acrylamide [PMID 32763439]; all-trans-retinoic acid [PMID 23724009]; benzo[a]pyrene [PMID 26238291]; cisplatin [PMID 27392435]; dorsomorphin [PMID 27188386]; entinostat [PMID 26272509, 27188386]; paracetamol [PMID 29067470]; paraquat [PMID 35182771].